Published model iJS747: Metal Respiration
Organism: Geobacter sulfurreducens PCA
1 reaction.
The model file names no subsystems; reactions are grouped by the subsystem or pathway that their identifiers have in BiGG, VMH, KEGG or MetaCyc, so a group may be only a fragment of its pathway.

1. Fe (III) Reductase: G sulfurreducens (FERCYT)
   fe3 [extracellular] + focytcc [cytoplasm] → fe2 [extracellular] + ficytcc [cytoplasm]